EC 3.2.1.40, alpha-L-rhamnosidase (SABIO-RK enzyme)
Other names: alpha-L-rhamnoside rhamnohydrolase; alpha-L-rhamnosidase T; alpha-L-rhamnosidase N
Class: Hydrolases > Glycosidases > Hydrolysing O-glycosyl compounds

Reactions measured:
- H2O + p-Nitrophenyl-alpha-L-rhamnopyranoside <-> L-Rhamnose + p-Nitrophenol